# O86/O127-antigen biosynthesis alpha-1,2-fucosyltransferase
KEGG ortholog K21367
Symbol: wbnK, wbiQ
EC: 2.4.1.308, 2.4.1.-

Pathways
  O-Antigen repeat unit biosynthesis (map00542)

Functional classification
  KEGG Orthology (KO) > Brite Hierarchies > Protein families: metabolism > Lipopolysaccharide biosynthesis proteins
  Enzymes > 2. Transferases > 2.4  Glycosyltransferases > 2.4.1  Hexosyltransferases > 2.4.1.308  GDP-Fuc:beta-D-Gal-1,3-alpha-D-GalNAc-1,3-alpha-GalNAc-diphosphoundecaprenol alpha-1,2-fucosyltransferase
  Lipopolysaccharide biosynthesis proteins > O-antigen repeat unit

Cross-references
  CAZy: GT11

References
  Yi W et al. Escherichia coli O86 O-antigen biosynthetic gene cluster and stepwise enzymatic synthesis of human blood group B antigen tetrasaccharide. J Am Chem Soc 127:2040-1 (2005) PMID:15713070 [wbnK]
